Candidate Homo sapiens genes, from OCR of the figure and alias matching: TGFBR2, TGFBR1, BMPR2, SMAD3, SMAD2, SMAD4, LOX, LOXL1, LOXL2, LOXL4

Caption: Proposed mechanism of gremlin regulation of LOXs in TM. Gremlin blocks BMP signaling pathway, which is unable to inhibit the endogenous TGFβsignaling in TM cells. The endogenously active TGFβpathway can activate Smad, P38 and JNK pathways to induce different LOX genes and proteins in TM cells.
Paper: Gremlin utilizes canonical and non-canonical TGFβ signaling to induce lysyl oxidase (LOX) genes in human trabecular meshwork cells. Anirudh Sethi, et al. Exp Eye Res. ;113:10.1016/j.exer.2013.05.011. PMC3809843, Fig. 9
Pathway figure: Gremlin regulation of LOXs in TM
